L-isoleucine biosynthesis in Shewanella baltica (strain OS195)

Class: Amino-acid biosynthesis

Sub-pathway: L-isoleucine from 2-oxobutanoate
Step 3 of 4: Dihydroxy-acid dehydratase, gene ilvD (Sbal195_4126), UniProt A9L621, EC 4.2.1.9
  (2R)-2,3-dihydroxy-3-methylbutanoate => 3-methyl-2-oxobutanoate + H2O [RHEA:24809]
  (2R,3R)-2,3-dihydroxy-3-methylpentanoate => (S)-3-methyl-2-oxopentanoate + H2O [RHEA:27694]
  Cofactors: [2Fe-2S] cluster, Mg(2+)
  Evidence for the pathway: by sequence model
